# DET1 (DET1 partner of COP1 E3 ubiquitin ligase)

Organism: Homo sapiens
Source: UbiBrowser, known E3 ligase substrates

E3 family: Other

Substrates (7):
- JUN (Jun proto-oncogene, AP-1 transcription factor subunit): PMID 14739464
- FOXO1 (forkhead box O1): PMID 18815134
- ACACB (acetyl-CoA carboxylase beta): PMID 16794074
- MTA1 (metastasis associated 1): PMID 19805145
- TP53 (tumor protein p53): PMID 17968316
- ACACA (acetyl-CoA carboxylase alpha): PMID 16794074
- CRTC2 (CREB regulated transcription coactivator 2): PMID 17805301
